Reaction: formylmethanofuran:5,6,7,8-tetrahydromethanopterin 5-formyltransferase
KEGG reaction R03390

## Equation
Formylmethanofuran + 5,6,7,8-Tetrahydromethanopterin <=> Methanofuran + 5-Formyl-5,6,7,8-tetrahydromethanopterin

## Compounds
* Methanofuran (C00862, C34H44N4O15)
* Formylmethanofuran (C01001, C35H44N4O16)
* 5,6,7,8-Tetrahydromethanopterin (C01217, C30H45N6O16P)
* 5-Formyl-5,6,7,8-tetrahydromethanopterin (C01274, C31H45N6O17P)

## Substrate-product pairs
* Methanofuran / Formylmethanofuran (RC00197)
* 5,6,7,8-Tetrahydromethanopterin / 5-Formyl-5,6,7,8-tetrahydromethanopterin (RC00870)
* Formylmethanofuran / 5-Formyl-5,6,7,8-tetrahydromethanopterin (RC02881)

## Pathways
* Methane metabolism (map00680)
* Metabolic pathways (map01100)
* Microbial metabolism in diverse environments (map01120)
* Carbon metabolism (map01200)

## Modules
* Methanogenesis, CO2 => methane (M00567)

## Enzymes
* formylmethanofuran---tetrahydromethanopterin N-formyltransferase (EC 2.3.1.101)

## Orthologs
* formylmethanofuran--tetrahydromethanopterin N-formyltransferase (ftr, K00672)

## Cross-references
* RHEA: 18064
